Automatic matches of the figure's words to Homo sapiens gene names (unchecked): MYD88, TBK1, MAVS, CGAS, TRAF3, IRF3, IRF7, TRAF6

Caption: Initial establishment of anti-viral state via innate immune responses to DENV infection. As soon as the DENV invades host cells, the TLRs (blue panel, left) and RLRs (pink panel) recognize the viral RNA and induce a series of signals to establish a state of emergency. As described in the text, the series of signaling lead to mitochondrial damage and release of the organelle DNA (blue panel, right), furthering type I interferon responses. This antiviral state in the initial host cells is able to extend up to the adjoining cells via IFN signaling. Various non-coding RNAs (as described in the text) regulate different targets in the innate immune responses (demonstrated above) including the complement system pathway (not included in the above figure).
Paper: Regulation of Host Innate Immunity by Non-Coding RNAs During Dengue Virus Infection. Roopali Rajput, et al. Front Cell Infect Microbiol. 2020;10:588168. PMC7734804, F1
Pathway figure: Initial establishment of anti-viral state via innate immune responses to DENV infection
